A drug group

Class:
Neuropsychiatric agent
DG03200  Antipsychotic agent
DG01905  Phenothiazine antipsychotics

This drug group is Pipotiazine.
KEGG drug group DG00884

Members:
D08385  Pipotiazine (INN)
D02680  Pipotiazine palmitate (USAN)

Comment:
ATC code: N05AC04
